1,3-bis(4-hydroxyphenyl)-4-methyl-5-(4-(2-piperidinylethoxy)phenol)-1H-pyrazole
Lumbriculus variegatus, Comparative Toxicogenomics Database, MeSH C524478

Effects on cell and tissue processes:
- 1,3-bis(4-hydroxyphenyl)-4-methyl-5-(4-(2-piperidinylethoxy)phenol)-1H-pyrazole inhibits the reaction [bisphenol A results in increased positive regulation of heart rate], in Blood Vessels (PMID 34119654)
